Machine Learning Identifies Clinical and Genetic Factors Associated With Anthracycline Cardiotoxicity in Pediatric Cancer Survivors
Machine Learning Identifies Clinical and Genetic Factors Associated With Anthracycline Cardiotoxicity in Pediatric Cancer Survivors. Marie-A Chaix, et al. JACC CardioOncol. 2020 Dec;2(5):690-706. PMC8352204, F3a

Pathways Associated With Anthracycline Cardiotoxicity(A) GeneMania analysis identified 46 interacting genes, including 26 of the 31 top genes. Large circles represent significantly associated genes; small circles represent other interacting genes. Physical interaction (pink lines), coexpression (purple lines), colocalization (blue lines), shared protein domains (gray-yellow lines), genetic interaction (green lines), and predicted (orange lines). (B) Gene set enrichment analysis identified the top-ranked pathways to which the genes mapped (p < 0.001). The solid bar shows number of significant genes in each pathway (p < 0.001); the dashed bar represents the total genes.

Candidate Homo sapiens genes, from OCR of the figure and alias matching: ZNF827, ZNF71, PMAIP1, CELF4, FCF1, ARNT, MIA3, SEPTIN1, LARP1, CYBA, MCU, SEC62, ENDOG, MYB, GJB7, DYNAP, LITAF, MED10, TGM3, UACA, CIMAP1A, TGM1, CABYR, MLH1, PMS1
